Updated model of iMCD pathogenesis
Novel insights and therapeutic approaches in idiopathic multicentric Castleman disease. David C. Fajgenbaum. Blood. 2018 Nov 29;132(22):2323-2330. PMC6265649, Figure 2

Updated model of iMCD pathogenesis. Three hypothesized mechanisms may be responsible for the iMCD cytokine and chemokine storm: first, the autoimmune/autoinflammatory hypothesis involves (1a) auto-antibodies triggering proinflammatory cytokine release by antigen-presenting cells that induce the as-yet-unknown hypercytokine-secreting cell to release IL-6 or other pathologic cytokines; (1b/c) dysregulated signaling in an antigen presenting cell or other as-yet-unknown hypercytokine-secreting cell releasing IL-6 or other pathologic cytokines, or (1d) a defect in the regulation of activated inflammatory cells. The cytokine and chemokine storm is perpetuated by positive feedback of IL-6, other pathologic cytokines, and/or possibly further auto-antibody stimulation. Second, the paraneoplastic syndrome hypothesis involves a somatic mutation in benign or malignant cells inside or outside of the lymph node that causes constitutive cytokine release. Preliminary data suggest these may be lymph node stromal cells. Third, the pathogen hypothesis involves either infection with HHV-8 that is clinically undetectable, a novel virus, or another pathogen signaling proinflammatory cytokines. An active infection by a single virus is less likely based on preliminary data generated from pathogen discovery studies. Regardless of the etiology, the cytokine and chemokine storm is the common pathway that results in the subsequent clinical and histopathological features of iMCD. AAB, autoantibodies; AIHA, autoimmune hemolytic anemia; AIT, autoimmune thrombocytopenia; LAD, lymphadenopathy; PMN, polymorphic neutrophil. Adapted from Fajgenbaum et al.
